Scp2 (MGI:MGI:98254)
GO-CAM causal activity model. Organism: Mus musculus.

Annotated activities:
- Scp2 has protein binding; input Tfg [physical interaction: PMID 11591653]
Other statements:
- Scp2 (located in mitochondrion (part of brain)) [high throughput direct assay: PMID 14651853]
- Scp2 (located in mitochondrion (part of heart)) [high throughput direct assay: PMID 14651853]
- Scp2 (located in mitochondrion (part of liver)) [high throughput direct assay: PMID 14651853]
- Scp2 (located in mitochondrion (part of metanephros)) [high throughput direct assay: PMID 14651853]
- Scp2 (located in mitochondrion) [high throughput direct assay: PMID 18614015]